A KEGG ortholog group

Name of this ortholog: spore coat protein I
KEGG ortholog K06331
Symbol: cotI

## Genes in model organisms
- Bacillus subtilis subsp. subtilis 168: cotI
